Reaction: 4-Bromobenzoylformate <-> CO2 + 4-Bromobenzaldehyde (SABIO-RK)
MetaNetX Reaction: MNXR132998

Enterobacter cloacae: indolepyruvate decarboxylase (EC 4.1.1.74), ipdC (P23234). Source: Studies on structure-function relationships of indolepyruvate decarboxylase from Enterobacter cloacae, a key enzyme of the indole acetic acid pathway (PMID 12752452).
  4-Bromobenzoylformate => CO2 + 4-Bromobenzaldehyde; rate law Michaelis-Menten; recombinant; pH 6.5, 30 °C; Km(4-Bromobenzoylformate) 1.9e-05 ± 1e-06 M, kcat/Km(4-Bromobenzoylformate) 1.68e+05 M^-1 s^-1, concentration(4-Bromobenzoylformate) 0 to 0.0007 M, kcat 3.2 ± 0.03 s^-1